SARS-CoV-2 mitochondrial chronic oxidative stress and endothelial dysfunction
Homo sapiens pathway, WikiPathways WP5183
Classified as: signaling pathway; long COVID; oxidative stress response pathway; COVID-19

Long COVID-19 (Coronavirus disease) ranges from lingering symptoms 6-12 months after contracting COVID-19 to severe implications caused by the virus. To understand the (molecular) mechanisms underlying Long COVID-19 and the potential role of chronic oxidative stress, this pathway concisely visualises mitochondrial hijacking by SARS-COV-2 leading to pro-senescent mitochondrial dysfunction and inflammation.

Interactions:
- SARS-CoV-2 -> RIG-I [cell] (dashed line)
- SARS-CoV-2 -> orf9b [cell] (dashed line)
- SARS-CoV-2 -> nsp7 (rep) [mitochondrium] (dashed line)
- SARS-CoV-2 -> orf9c [mitochondrium] (dashed line)
- SARS-CoV-2 -> nsp2 [mitochondrium] (dashed line)
- RIG-I [cell] -> MAVS [mitochondrium]
- orf9b [cell] -| MAVS:TOMM70:TRAF3:TRAF6 complex
- MAVS:TOMM70:TRAF3:TRAF6 complex stimulates TNF [cell]
- TNF [cell] stimulates [Oxidative Stress Induced Senescence] [cell]
- [Oxidative Stress Induced Senescence] [cell] stimulates TNF [cell]
- [Oxidative Stress Induced Senescence] [cell] stimulates IL-18 (IL18) [cell]
- [Oxidative Stress Induced Senescence] [cell] stimulates IL-1β [cell]
- [Oxidative Stress Induced Senescence] [cell] stimulates IL-6 (IL6) [cell]
- [Oxidative Stress Induced Senescence] [cell] stimulates [Glycolysis] [cell]
- IL-18 (IL18) [cell] stimulates [Oxidative Stress Induced Senescence] [cell]
- IL-1β [cell] stimulates [Oxidative Stress Induced Senescence] [cell]
- IL-6 (IL6) [cell] stimulates [Oxidative Stress Induced Senescence] [cell]
- [Glycolysis] [cell] -| PGC1 [cell]
- PGC1 [cell] -| [Mitophagy] [cell]
- [Mitophagy] [cell] stimulates MtROS [cell]
- MtROS [cell] stimulates p90rsk (RPS6KA1) [cell] (dashed line)
- MtROS [cell] stimulates [DNA damage] [nucleus] (dashed line)
- MtROS [cell] stimulates NLRP3 [cell] (dashed line)
- MtROS [cell] stimulates SIRT6 [cell] (dashed line)
- p90rsk (RPS6KA1) [cell] stimulates TERF2IP (LOC105371348):TERF2 complex
- p90rsk (RPS6KA1) [cell] stimulates NF-kB (NFKB1) [cell]
- TERF2IP (LOC105371348):TERF2 complex stimulates [Telomere Shortening] [nucleus]
- [Telomere Shortening] [nucleus] stimulates [Oxidative Stress Induced Senescence] [cell] (dashed line)
- NF-kB (NFKB1) [cell] stimulates TNF [cell]
- NF-kB (NFKB1) [cell] stimulates IL-18 (IL18) [cell]
- NF-kB (NFKB1) [cell] stimulates IL-1β [cell]
- NF-kB (NFKB1) [cell] stimulates IL-6 (IL6) [cell]
- [DNA damage] [nucleus] stimulates [Telomere Shortening] [nucleus] (dashed line)
- NLRP3 [cell] stimulates TNF [cell]
- NLRP3 [cell] stimulates IL-18 (IL18) [cell]
- NLRP3 [cell] stimulates IL-1β [cell]
- NLRP3 [cell] stimulates IL-6 (IL6) [cell]
- SIRT6 [cell] -| [Oxidative Stress Induced Senescence] [cell]
- nsp7 (rep) [mitochondrium] -> NDUFAF1 [mitochondrium]
- nsp7 (rep) [mitochondrium] stimulates orf9c [mitochondrium]
- orf9c [mitochondrium] -> NLRX1 [mitochondrium]
- orf9c [mitochondrium] -> NDUFAF2:NDUFAF1:ACAD9:ECSIT complex
- orf9c [mitochondrium] -> BCS1KL (BCS1L) [mitochondrium]
- NLRX1 [mitochondrium] -| TMEM173 (STING1) [cell]
- NLRX1 [mitochondrium] -> [Interleukin-1 Induced Activation of NF-kappa-B] [cell]
- NLRX1 [mitochondrium] -> [Autophagy] [mitochondrium]
- NLRX1 [mitochondrium] -| MAVS [mitochondrium]
- NDUFAF2:NDUFAF1:ACAD9:ECSIT complex -> [Electron Transport Chain (OXPHOS)] [mitochondrium]
- [Electron Transport Chain (OXPHOS)] [mitochondrium] stimulates MtROS [cell] (dashed line)
- BCS1KL (BCS1L) [mitochondrium] -> [Mitochondrial CIII assembly] [mitochondrium]
- [Mitochondrial CIII assembly] [mitochondrium] -> [Electron Transport Chain (OXPHOS)] [mitochondrium]
- nsp2 [mitochondrium] -| PHB1 [mitochondrium]
- PHB1 [mitochondrium] -> MAVS [mitochondrium]
- Renin cleaves AGT
- AGT -> Angiotensin I [cell]
- Angiotensin I [cell] -> Angiotensin-(1-9) [cell] (catalysed by ACE2)
- Angiotensin I [cell] -> Angiotensin II [cell] (catalysed by ACE [cell])
- Angiotensin-(1-9) [cell] -> Angiotensin (1-7) [cell] (catalysed by ACE [cell])
- Angiotensin II [cell] -> Angiotensin (1-7) [cell] (catalysed by ACE2)
- Angiotensin II [cell] -> TMEM173 (STING1) [cell]
- Angiotensin II [cell] stimulates NOX1 [cell]
- NOX1 [cell] -> MtROS [cell]
- NFIP2 (NDFIP2) [mitochondrium] -| MAVS [mitochondrium]

Genes and proteins (32): NDUFAF2, NLRP3, RPS6KA1, LOC105371348, IL18, SIRT6, NDUFAF1, IL6, rep, NFKB1, TERF2, TNF, 9c, ACAD9, ECSIT, BCS1L, NLRX1, MAVS, TOMM70, TRAF3, TRAF6, 9b, NDFIP2, RIG-I, PHB1, nsp2, NOX1, STING1, ACE2, AGT, ACE, REN

Metabolites: MtROS, PGC1, Angiotensin I, Angiotensin II, Angiotensin-(1-9), Angiotensin (1-7)

Linked pathways: Electron Transport Chain (OXPHOS); Mitochondrial CIII assembly; Autophagy; Interleukin-1 Induced Activation of NF-kappa-B; Oxidative Stress Induced Senescence; DNA damage; Telomere Shortening; Glycolysis; Mitophagy
Diagram labels: Cell; Mitochondrium; Nucleus
Literature for components:
- NDUFAF2: PMID 32353859
- NLRP3: PMID 33182073
- p90rsk (RPS6KA1): PMID 33462671
- TERF2IP (LOC105371348): PMID 33462671
- IL-18 (IL18): PMID 33462671
- SIRT6: PMID 33462671
- NDUFAF1: PMID 33420163
- IL-6 (IL6): PMID 33462671
- nsp7 (rep): PMID 33519510, 33182073
- NF-kB (NFKB1): PMID 33462671
- IL-1β: PMID 33462671
- TERF2: PMID 33462671
- TNF: PMID 33462671
- MtROS: PMID 33519510, 33015593
- [Electron Transport Chain (OXPHOS)]: PMID 33519510
- orf9c: PMID 33182073, 33015593
- ACAD9: PMID 33019591
- ECSIT: PMID 33019591
- BCS1KL (BCS1L): PMID 33019591
- [Mitochondrial CIII assembly]: PMID 33519510
- NLRX1: PMID 33182073
- [Autophagy]: PMID 33519510
- [Interleukin-1 Induced Activation of NF-kappa-B]: PMID 33519510
- MAVS: PMID 32982760, 33015593
- TOMM70: PMID 32982760, 33015593
- TRAF3: PMID 32982760, 33015593
- TRAF6: PMID 32982760, 33015593
- orf9b: PMID 33519510
- NFIP2 (NDFIP2): PMID 33015593
- [Oxidative Stress Induced Senescence]: PMID 33462671
- [DNA damage]: PMID 33462671
- [Telomere Shortening]: PMID 33462671
- RIG-I: PMID 33015593
- PHB1: PMID 33015593
- nsp2: PMID 33519510, 33015593
- [Glycolysis]: PMID 33519510
- PGC1: PMID 33015593
- [Mitophagy]: PMID 33519510
- Angiotensin I: PMID 33519510, 33015593
- Angiotensin II: PMID 33519510, 33015593
- Angiotensin-(1-9): PMID 33519510, 33015593
- Angiotensin (1-7): PMID 33519510, 33015593
- NOX1: PMID 33015593
- TMEM173 (STING1): PMID 33015593
- ACE2: PMID 33015593
- AGT: PMID 33015593
- ACE: PMID 33015593
- Renin: PMID 33015593
References:
- Gordon DE, 
 Jang GM, Bouhaddou M, Xu J, Obernier K, White KM, O'Meara MJ, Rezelj VV, Guo JZ, Swaney DL, Tummino TA, Hüttenhain R, Kaake RM, Richards AL, Tutuncuoglu B, Foussard H, Batra J, Haas K, Modak M, Kim M, Haas P, Polacco BJ, Braberg H, Fabius JM, Eckhardt M, Soucheray M, Bennett MJ, Cakir M, McGregor MJ, Li Q, Meyer B, Roesch F, Vallet T, Mac Kain A, Miorin L, Moreno E, Naing ZZC, Zhou Y, Peng S, Shi Y, Zhang Z, Shen W, Kirby IT, Melnyk JE, Chorba JS, Lou K, Dai SA, Barrio-Hernandez I, Memon D, Hernandez-Armenta C, Lyu J, Mathy CJP, Perica T, Pilla KB, Ganesan SJ, Saltzberg DJ, Rakesh R, Liu X, Rosenthal SB, Calviello L, Venkataramanan S, Liboy-Lugo J, Lin Y, Huang XP, Liu Y, Wankowicz SA, Bohn M, Safari M, Ugur FS, Koh C, Savar NS, Tran QD, Shengjuler D, Fletcher SJ, O'Neal MC, Cai Y, Chang JCJ, Broadhurst DJ, Klippsten S, Sharp PP, Wenzell NA, Kuzuoglu-Ozturk D, Wang HY, Trenker R, Young JM, Cavero DA, Hiatt J, Roth TL, Rathore U, Subramanian A, Noack J, Hubert M, Stroud RM, Frankel AD, Rosenberg OS, Verba KA, Agard DA, Ott M, Emerman M, Jura N, von Zastrow M, Verdin E, Ashworth A, Schwartz O, d'Enfert C, Mukherjee S, Jacobson M, Malik HS, Fujimori DG, Ideker T, Craik CS, Floor SN, Fraser JS, Gross JD, Sali A, Roth BL, Ruggero D, Taunton J, Kortemme T, Beltrao P, Vignuzzi M, García-Sastre A, Shokat KM, Shoichet BK, Krogan NJ. (2020) A SARS-CoV-2 protein interaction map reveals targets for drug repurposing Nature. PMID 32353859
- Burtscher J et al. (2020) Mitochondria: In the Cross Fire of SARS-CoV-2 and Immunity. iScience. PMID 33015593
- Kumar V (2020) Understanding the complexities of SARS-CoV2 infection and its immunology: A road to immune-based therapeutics. Int Immunopharmacol. PMID 33182073
- Gatti P et al. (2020) Mitochondria Targeted Viral Replication and Survival Strategies-Prospective on SARS-CoV-2. Front Pharmacol. PMID 32982760
- Brendan Miller et al. (2021) Host mitochondrial transcriptome response to SARS-CoV-2 in multiple cell models and clinical samples nature. PMID 33420163
- Sebastian Kreimendahl et al. (2020) The Mitochondrial Outer Membrane Protein Tom70-Mediator in Protein Traffic, Membrane Contact Sites and Innate Immunity iscience. PMID 33019591
- Chang R et al. (2020) SARS-CoV-2 Mediated Endothelial Dysfunction: The Potential Role of Chronic Oxidative Stress. Front Physiol. PMID 33519510
- Hemmat N et al. (2021) The roles of signaling pathways in SARS-CoV-2 infection; lessons learned from SARS-CoV and MERS-CoV. Arch Virol. PMID 33462671